Organism: Homo sapiens
Source: CORUM
Cell line: MCF-7 breast cancer cells
Purification: pull down
Reference: PMID 7664271

Subunits (3):
- GRB2 (growth factor receptor bound protein 2): Growth factor receptor-bound protein 2
- MUC1 (mucin 1, cell surface associated): Mucin-1
- SOS1 (SOS Ras/Rac guanine nucleotide exchange factor 1): Son of sevenless homolog 1

Complex: GRB2-MUC1-SOS1 complex
Functions: signaling
Disease: The MUC1 antigen is detectable at elevated levels in the plasma of women with metastatic breast cancer and has been used to monitor their clinical course.
